Organism: Mus musculus
Source: TRRUST v2
Content: regulatory links found by sentence-based text mining and checked by hand

Activated targets (2):
- Bmal1 (basic helix-loop-helix ARNT like 1): PMID 21725993
- G6pc1 (glucose-6-phosphatase catalytic subunit 1): PMID 21725993

Transcription factor: Smarcd1 (SWI/SNF related BAF chromatin remodeling complex subunit D1)
